Curated chemical-gene interactions, Comparative Toxicogenomics Database
Organism: Cricetinae

The compound binds to protein:
- ADRA1B (PMID 7536677)

Interactions in context:
- the compound binds to and results in decreased activity of ADRA1B protein (PMID 11191834)

Compound: Doxazosin (MeSH D017292)
